# Fetal membranes
Organism: Homo sapiens
Source: UniProt tissue, tissue

Members (4):
INSL3, LGALS1, LGALS16, LGALS3